Organism: Clostridium novyi

Member: Pyridoxal 5'-phosphate synthase subunit PdxS, gene pdxS, UniProt Q84IL8, EC 4.3.3.6
  aldehydo-D-ribose 5-phosphate + D-glyceraldehyde 3-phosphate + L-glutamine = pyridoxal 5'-phosphate + L-glutamate + phosphate + 3 H2O + H(+) [RHEA:31507]
  Function: Catalyzes the formation of pyridoxal 5'-phosphate from ribose 5-phosphate (RBP), glyceraldehyde 3-phosphate (G3P) and ammonia. The ammonia is provided by the PdxT subunit. Can also use ribulose 5-phosphate and dihydroxyacetone phosphate as substrates, resulting from enzyme-catalyzed isomerization of RBP and G3P, respectively.
  Evidence for the pathway: by sequence model

Pathway: pyridoxal 5'-phosphate biosynthesis (cofactor biosynthesis) in Clostridium novyi.
